Organism: Beauveria bassiana ARSEF 2860
Core enzymes: NR-PKS

Genes, in cluster order
- OpS1 (BBA_08179; EJP62792.1; 2211 aa, -): polyketide synthase OpS1
- OpS2 (BBA_08180; EJP62793.1; 475 aa, -): major facilitator superfamily transporter OpS2
- OpS3 (BBA_08181; EJP62794.1; 741 aa, +): transcription factor OpS3
- OpS4 (BBA_08182; EJP62795.1; 427 aa, -): FAD-dependent monooxygenase OpS4
- OpS5 (BBA_08183; EJP62796.1; 590 aa, +): laccase OpS5
- OpS6 (BBA_08184; EJP62797.1; 218 aa, -): glutathione-S-transferase OpS6
- OpS7 (BBA_08185; EJP62798.1; 305 aa, +): cupin domain-containing protein OpS7

References: PMID 26305932, doi:10.1073/pnas.1503200112

The cluster makes oosporein (FunBGCs FBGC00230).